GNE-064
Type: synthetic organic

Targets:
- polybromo 1 [PBRM1] (inhibitor, inhibition; pIC50 7.7; human; PMID 35930799)
- SWI/SNF related BAF chromatin remodeling complex subunit ATPase 2 [SMARCA2] (inhibitor, inhibition; pIC50 7.8; human; PMID 35930799)
- SWI/SNF related BAF chromatin remodeling complex subunit ATPase 4 [SMARCA4] (inhibitor, inhibition; pIC50 7.5; human; PMID 35930799)
- SWI/SNF related BAF chromatin remodeling complex subunit ATPase 4 [SMARCA4] (inhibitor, inhibition; pIC50 8.0; human; PMID 35930799)